Regulon: PurR regulon
Species: Streptococcus gallolyticus UCN34
Database: RegPrecise 3
Biological process: Purine metabolism
Effector: 5-phosphoribosyl 1-pyrophosphate
Regulator family: PurR
Regulator locus tag: GALLO_2000
Regulog: PurR - Streptococcaceae
Regulator type: Transcription factor
Regulation mode: repressor
Size: 15 genes in 6 operons
Method: comparative genomics reconstruction; positions are relative to the first gene's start codon

Regulated operons:
Operon purC-purL-purF-purM-purN-SAG0029-purH
  Sites: AATTTCGAACGTT at -109 (score 4.3); AAAGGCGAACAAA at -16 (score 4.3)
  purC (GALLO_0025): Phosphoribosylaminoimidazole-succinocarboxamide synthase (EC 6.3.2.6)
  purL (GALLO_0026): Phosphoribosylformylglycinamidine synthase, synthetase subunit (EC 6.3.5.3) / Phosphoribosylformylglycinamidine synthase, glutamine amidotransferase subunit (EC 6.3.5.3)
  purF (GALLO_0027): Amidophosphoribosyltransferase (EC 2.4.2.14)
  purM (GALLO_0028): Phosphoribosylformylglycinamidine cyclo-ligase (EC 6.3.3.1)
  purN (GALLO_0029): Phosphoribosylglycinamide formyltransferase (EC 2.1.2.2)
  SAG0029 (GALLO_0030): Acetyltransferase, GNAT family
  purH (GALLO_0031): IMP cyclohydrolase (EC 3.5.4.10) / Phosphoribosylaminoimidazolecarboxamide formyltransferase (EC 2.1.2.3)
Operon guaC
  Site: AAAAACGAACATT at -260 (score 5.2)
  guaC (GALLO_1025): GMP reductase (EC 1.7.1.7)
Operon fhs
  Site: AAACACGAACATT at -100 (score 4.8)
  fhs (GALLO_1115): Formate--tetrahydrofolate ligase (EC 6.3.4.3)
Operon purD-GALLO_0033-purE-purK
  Site: ATTTCCGAACAAA at -116 (score 4.3)
  purD (GALLO_0032): Phosphoribosylamine--glycine ligase (EC 6.3.4.13)
  GALLO_0033: Hypothetical protein
  purE (GALLO_0034): Phosphoribosylaminoimidazole carboxylase catalytic subunit (EC 4.1.1.21)
  purK (GALLO_0035): Phosphoribosylaminoimidazole carboxylase ATPase subunit (EC 4.1.1.21)
Operon pbuO
  Site: AAAAGTGAACAAT at -96 (score 4.3)
  pbuO (GALLO_0354): Guanine/hypoxanthine permease
Operon purR
  Site: AAAAATGGACATT at -87 (score 3.9)
  purR (GALLO_2000): Purine metabolism transcriptional regulator PurR, PurR family
